Relations of Homo sapiens SLC7A8 in HumanCyc, through Pathway Commons
The pairs below are inferred automatically from reactions and complexes. Any citations are for those, not for the pair itself.

SLC7A8 catalyses a step that precedes the step catalysed by DDC [PMID 4091266]; IDO1 [PMID 12766158, 18274832]; IDO2 [PMID 17671174]; IL4I1; TDO2 [PMID 18027945, 18370401]; TPH1 [PMID 7986090]; TPH2 [PMID 12511643, 19816759]; WARS1; WARS2.
SLC7A8 controls transport of the chemical L-tryptophan zwitterion [PMID 10391915, 15918515].
SLC7A8 is in a complex with SLC3A2 [PMID 11507094, 14681455, 33758168, 36310334].